Pentose phosphate pathway in Campylobacter jejuni subsp. jejuni serotype O:2 (strain ATCC 700819 / NCTC 11168)

Class: Carbohydrate degradation

Sub-pathway: D-glyceraldehyde 3-phosphate and beta-D-fructose 6-phosphate from D-ribose 5-phosphate and D-xylulose 5-phosphate (non-oxidative stage)
Step 2 of 3: Transaldolase, gene tal (Cj0281c), UniProt Q9PIL5, EC 2.2.1.2
  D-sedoheptulose 7-phosphate + D-glyceraldehyde 3-phosphate = D-erythrose 4-phosphate + beta-D-fructose 6-phosphate [RHEA:17053]
  Location: Cytoplasm
  Evidence for the pathway: by sequence model
